Data on one enzyme class from the literature (BRENDA) (part 20 of 28)
Reaction: An aryl dialkyl phosphate + H2O = dialkyl phosphate + an aryl alcohol

Variants (continued):
- R370L (the mutant shows an increase of activity towards methyl 1-methylethyl 4-nitrophenyl phosphate and methyl 4-nitrophenyl ethylphosphonate compared to the wild type enzyme, the mutant shows a decrease of activity towards ethyl 4-nitrophenyl ethylphosphonate, 4-nitrophenyl propyl ethylphosphonate, and 1-methylethyl 4-nitrophenyl ethylphosphonate compared to the wild type enzyme); Escherichia coli [Hsu 2008]
- R460T (the mutant enzyme exhibits 23fold increased ethyl paraoxon-hydrolyzing activity and 340fold increased diisopropylfluorophosphate-hydrolyzing activity compared to the wild type enzyme); Homo sapiens [Tripathy 2017]
- R478T (the mutant enzyme exhibits 8fold increased ethyl paraoxon-hydrolyzing activity compared to the wild type enzyme); Homo sapiens [Tripathy 2017]
- R784T (the mutant enzyme exhibits 3fold increased ethyl paraoxon-hydrolyzing activity compared to the wild type enzyme); Homo sapiens [Tripathy 2017]
- R789T (the mutant enzyme exhibits 15fold increased ethyl paraoxon-hydrolyzing activity compared to the wild type enzyme); Homo sapiens [Tripathy 2017]
- R91A/R96F (site-directed mutagenesis, substitution of the protein-interacting arginines, inactive mutant); Sphingobium fuliginis [Gudla 2019]
- R91A/R96G (site-directed mutagenesis, substitution of the protein-interacting arginines); Sphingobium fuliginis [Gudla 2019]
- R91F/R96F (site-directed mutagenesis, substitution of the protein-interacting arginines, inactive mutant); Sphingobium fuliginis [Gudla 2019]
- R91F/R96G (site-directed mutagenesis, substitution of the protein-interacting arginines); Sphingobium fuliginis [Gudla 2019]
- S156A (mutant shows 0.012% activity compared to the wild type enzyme); Saccharolobus solfataricus [Park 2008]
- S193P (the mutation increases phosphotriesterase activity of PON1); Homo sapiens [Hu 2009]
- S308G (the mutant shows decreased catalytic efficiency compared to the wild type enzyme); Homo sapiens [Tsai 2010]
- T128C/ E124C (site-directed mutagenesis, thermostability and kcat of the mutant enzyme are increased compared to the wild-type); Brevundimonas diminuta [Farnoosh 2016]
- T128C/ E153C (site-directed mutagenesis, Thr128 and Glu153 are located on the beta-sheet and alpha-helices, respectively, thermostability of the mutant enzyme is increased compared to the wild-type, due to increased rigidity); Brevundimonas diminuta [Farnoosh 2016]
- T172A/L271A (mutant based on expression mutant A80V/I106V/F132D/K185R/D208G/H257W/I274N/S308L/R319S, decrease in activity); Flavobacterium sp. [Jeong 2014]
- T172A/L271A/Y309A (mutant based on expression mutant A80V/I106V/F132D/K185R/D208G/H257W/I274N/S308L/R319S, decrease in activity); Flavobacterium sp. [Jeong 2014]
- T172A/Y309A (mutant based on expression mutant A80V/I106V/F132D/K185R/D208G/H257W/I274N/S308L/R319S, 2fold increase in reactivity with substrate demeton-S-methyl); Flavobacterium sp. [Jeong 2014]
- T332A (site-directed mutagenesis, the mutant shows highly increased activity with diethyl-paraoxon compared to wild-type); Oryctolagus cuniculus [Le 2015]
- T332S (site-directed mutagenesis, the mutant shows highly increased activity with diethyl-paraoxon compared to wild-type); Oryctolagus cuniculus [Le 2015]
- T332S/V346A (site-directed mutagenesis, the mutant shows increased activity with diethyl-paraoxon compared to wild-type); Oryctolagus cuniculus [Le 2015]
- T332V (site-directed mutagenesis, almost inactive mutant); Oryctolagus cuniculus [Le 2015]
- V27A (site-directed mutagenesis, active site mutant, the mutant shows altered substrate specificity compared to the wild-type enzyme); Saccharolobus solfataricus [Jacquet 2017]
- V27A (site-directed mutagenesis, the mutant enzyme shows increased phosphotriesterase activity compared to the wild-type); Saccharolobus solfataricus [Del Giudice 2016]
- V27A/D141T (site-directed mutagenesis, the mutant enzyme shows increased phosphotriesterase activity compared to the wild-type); Saccharolobus solfataricus [Del Giudice 2016]
- V27A/I76T/Y97W/Y99F/L130P/L226V (site-directed mutagenesis, mutant alphasB5, the mutant shows altered substrate specificity compared to the wild-type enzyme); Saccharolobus solfataricus [Jacquet 2017]
- V27A/I76T/Y97W/Y99F/L130P/L226V/W263I (site-directed mutagenesis, mutant alphasB5 W263I, the mutant shows altered substrate specificity compared to the wild-type enzyme); Saccharolobus solfataricus [Jacquet 2017]
- V27A/I76T/Y97W/Y99F/L130P/L226V/W263L (site-directed mutagenesis, mutant alphasB5 W263L, the mutant shows altered substrate specificity compared to the wild-type enzyme); Saccharolobus solfataricus [Jacquet 2017]
- V27A/I76T/Y97W/Y99F/L130P/L226V/W263M (site-directed mutagenesis, mutant alphasB5 W263M, the mutant shows altered substrate specificity compared to the wild-type enzyme); Saccharolobus solfataricus [Jacquet 2017]
- V27A/Y97W/L228M/W263M (site-directed mutagenesis, the mutant alphasD6 enzyme demonstrates a large increase in catalytic efficiencies compared to the wild-type enzyme, with increases of 2210fold, 163fold, 58fold, and 16fold against methyl-parathion, malathion, ethyl-paraoxon, and methyl-paraoxon, respectively); Saccharolobus solfataricus [Jacquet 2017]
- V27A/Y97W/Y99F (site-directed mutagenesis, the mutant enzyme shows increased phosphotriesterase activity compared to the wild-type); Saccharolobus solfataricus [Del Giudice 2016]
- V304A (no enzymic activity); Homo sapiens [Yeung 2004]
- V304A (site-directed mutagenesis, inactive mutant); Homo sapiens [Yeung 2004]
- V346A (site-directed mutagenesis, the mutant shows increased activity with diethyl-paraoxon compared to wild-type); Oryctolagus cuniculus [Le 2015]
- V346A (the mutant shows a 4-16fold increase in PON1 activity compared to the wild type enzyme); Homo sapiens [Hu 2009]
- V346L (site-directed mutagenesis, the mutant shows highly reduced activity with diethyl-paraoxon compared to wild-type); Oryctolagus cuniculus [Le 2015]
- V346L (site-directed mutagenesis, the mutant shows slightly increased activity with diethyl-paraoxon compared to wild-type); Oryctolagus cuniculus [Le 2015]
- W263F (kcat/Km for paraoxon is 6.5fold higher than wild-type value); Saccharolobus solfataricus [Merone 2010]
- W263F (mutant is able to convert paraoxon to 4-nitrophenol); Saccharolobus solfataricus [Restaino 2017]
- W263F (site-directed mutagenesis, the W263 residue is previously demonstrated to be involved in the formation of an hydrophobic channel for the substrate leaving group, the mutant enzyme shows increased phosphotriesterase activity compared to the wild-type); Saccharolobus solfataricus [Del Giudice 2016]
- W263I (site-directed mutagenesis, active site mutant, the mutant shows altered substrate specificity compared to the wild-type enzyme); Saccharolobus solfataricus [Jacquet 2017]
- W263I (the mutant has increased lactonase and phosphotriesterase activities compared to the wild type); Saccharolobus solfataricus [Remy 2016]
- W263L (site-directed mutagenesis, active site mutant, the mutant shows altered substrate specificity compared to the wild-type enzyme); Saccharolobus solfataricus [Jacquet 2017]
- W263N (site-directed mutagenesis, active site mutant, the mutant shows altered substrate specificity compared to the wild-type enzyme); Saccharolobus solfataricus [Jacquet 2017]
- W263Q (kcat/Km for paraoxon is 3.5fold lower than wild-type value); Saccharolobus solfataricus [Merone 2010]
- W88L (prefers the formation of (S)-O-methyl-methylphosphonothionic acid over the (R)-enantiomer); Escherichia coli [Huang 2006]
- W88L (the mutant shows an increase of activity towards methyl 1-methylethyl 4-nitrophenyl phosphate and methyl 4-nitrophenyl ethylphosphonate compared to the wild type enzyme, the mutant shows a decrease of activity towards ethyl 4-nitrophenyl ethylphosphonate, 4-nitrophenyl propyl ethylphosphonate, and 1-methylethyl 4-nitrophenyl ethylphosphonate compared to the wild type enzyme); Escherichia coli [Hsu 2008]
- Y309A (mutant based on expression mutant A80V/I106V/F132D/K185R/D208G/H257W/I274N/S308L/R319S, increase in soluble expression); Flavobacterium sp. [Jeong 2014]
- Y309F (site-directed mutagenesis); Brevundimonas diminuta [Bigley 2015]
- Y309F (site-directed mutagenesis, structure and kinetics of the mutant enzyme with different bound metal ions compared to the wild-type enzyme, overview); Brevundimonas diminuta [Aubert 2004]
- Y34Q (Tm-value for the mutant enzyme is 8°C lower than wild-type Tm-value. The efficiency of methyl paraoxon hydrolysis is similar for wild-type and the mutants, whereas the mutants exhibit higher catalytic efficiency against ethyl-paraoxon than the wild-type. The mutants exhibit a heavily reduced N-acyl-homoserine lactonase-, delta-lactonase- and gamma-lactonase activity); Sulfolobus islandicus [Hiblot 2012a]
- Y71A (site-directed mutagenesis, the mutant shows an increased active site volume compared to the wild-type); Oryctolagus cuniculus [Blaha-Nelson 2017]
- Y71F (site-directed mutagenesis, the mutant shows an increased active site volume compared to the wild-type); Oryctolagus cuniculus [Blaha-Nelson 2017]
- Y71G (site-directed mutagenesis, the mutant shows reduced lactonase and paraoxonase activities compared to the wild-type enzyme, the mutant shows an increased active site volume compared to the wild-type); Oryctolagus cuniculus [Blaha-Nelson 2017]
- Y71M (site-directed mutagenesis, the mutant shows reduced lactonase and paraoxonase activities compared to the wild-type enzyme, the mutant shows an increased active site volume compared to the wild-type); Oryctolagus cuniculus [Blaha-Nelson 2017]
- Y71W (site-directed mutagenesis, the mutant shows an increased active site volume compared to the wild-type); Oryctolagus cuniculus [Blaha-Nelson 2017]
- Y71X (site-saturation library screening. The impact of Y71 mutational substitutions on PON1's lactonase activity is minimal, whereas the kcat for the paraoxonase activity is negatively perturbed by up to 100fold, suggesting greater mutational robustness of the native activity. Additionally, while these substitutions modulate PON1's active site shape, volume, and loop flexibility, their largest effect is in altering the solvent accessibility of the active site by expanding the active site volume, allowing additional water molecules to enter. This effect is markedly more pronounced in the organophosphatase activity than the lactonase activity. Differential effect of mutating Y71 on the native and promiscuous activities of PON1, detailed overview); Oryctolagus cuniculus [Blaha-Nelson 2017]
- Y97W (kcat/Km for paraoxon is 2.4fold higher than wild-type value); Saccharolobus solfataricus [Merone 2010]
- Y97W (site-directed mutagenesis); Saccharolobus solfataricus [Jacquet 2017]
- Y97W/I261F (kcat/Km for paraoxon is 1.4fold higher than wild-type value); Saccharolobus solfataricus [Merone 2010]
- Y97W/I98F/I261F (kcat/Km for paraoxon is 1.2fold higher than wild-type value); Saccharolobus solfataricus [Merone 2010]
- Y97W/W263F (kcat/Km for paraoxon is 1.6fold higher than wild-type value); Saccharolobus solfataricus [Merone 2010]
- Y97W/W263Q (kcat/Km for paraoxon is 1.7fold lower than wild-type value); Saccharolobus solfataricus [Merone 2010]
- Y99F (site-directed mutagenesis, active site mutant, the mutant shows altered substrate specificity compared to the wild-type enzyme); Saccharolobus solfataricus [Jacquet 2017]

Subunits:
- OPH has no C-terminal hydrophobic helical domain; Brevundimonas diminuta [Parthasarathy 2016]
- PON1 is a six-fold beta-propeller enzyme; Homo sapiens [Yeung 2007]
- bound to high density lipoprotein, dispersity and oligomeric state of enzyme in solutions with mild detergent; Homo sapiens [Josse 2002]
- enzyme PON1 is a six-bladed beta-propeller with a flexible loop (residues 70-81) covering the active site; Oryctolagus cuniculus [Blaha-Nelson 2017]
- features observed in the structure of PON1, i.e. the six-bladed beta-propeller scaffold, the three alpha-helices at the top of the propeller and the putative calcium-binding residues, are well conserved in the modelled structures; Homo sapiens [Tripathy 2017]
- high density lipopotein is predominant physiological acceptor of released enzyme; Homo sapiens [Deakin 2002]
- high-density lipoproteins HDL form an amphipathic environment for the associated enzyme whose hydrophobic, N-terminal region is shielded by that way required for the substrate binding of PON1; Mus musculus [James 2004]
- isozyme PON1 contains an N-terminal signal peptide sequence for secretion, high-density lipoproteins HDL form an amphipathic environment for the associated enzyme whose hydrophobic, N-terminal region is shielded by that way required for the substrate binding of PON1, interaction and structure analysis; Homo sapiens [James 2004]
- paraoxonase 1 is a Ca2+-dependent hydrolase with three carbohydrate chains; Homo sapiens [Abulimite 2015]
- polymorphism of enzyme; Homo sapiens [Costa 2003]
- quantification of apoprotein, overview; Homo sapiens [Bergmeier 2004]
- secondary structure-function analysis with enzyme structure drawn from a DFPase-like homology model, cf. EC 3.1.8.2, overview; Homo sapiens [Yeung 2004]
- tertiary structure/three-dimensional analysis of isozymes PON1-3, anchoring to HDL, overview; Homo sapiens [Harel 2004]
- the deduced amino acid sequences of OpdD shows a potential serine hydrolase motif such as G-H-S116-Q-G; Latilactobacillus sakei [Haque 2018]
- the enzyme precursor contains a 36 amino acid N-terminal signal peptide which is cleaved off to give the mature, active enzyme; Plesiomonas sp. [Fu 2004]
- the monomeric mPHP is a distorted (beta/alpha)8 barrel. The eight beta-strands (beta3-beta10) form the inner barrel wall which surrounds the substrate binding pocket. The eight alpha-helices are roughly parallel to each other and form a twist barrel outside the inner beta barrel, secondary structure analysis, structure comparisons, overview; Mycobacterium tuberculosis [Zhang 2019]
- three-dimensional structure of SsoPox in the apo form at 2.6 A resolution and in complex with a quorum-sensing lactone mimic at 2.0 A resolution, active site topology, overview; Saccharolobus solfataricus [Elias 2008]
- x * 31000, recombinant enzyme, SDS-PAGE; Latilactobacillus sakei [Haque 2018]
- x * 32000, SDSD-PAGE; Stenotrophomonas sp. YC-1 [Zuo 2015]
- x * 34000, SDS-PAGE; Saccharolobus solfataricus [Ng 2010]
- x * 35307, calculated from sequence; Sulfolobus acidocaldarius [Porzio 2007]
- x * 35500, SDS-PAGE; Sulfolobus acidocaldarius [Porzio 2007]
- x * 36000, SDS-PAGE; Geobacillus stearothermophilus [Hawwa 2009]
- x * 36000, recombinant OPHC2, SDS-PAGE; Pseudomonas oleovorans [Chu 2006]
- x * 37691.1, recombinant N-terminally His6-tagged mutant 3-fluorotyrosine-containing OPH, mass spectrometry, x * 37602.9, recombinant N-terminally His6-tagged wild-type OPH, mass spectrometry; Brevundimonas diminuta [Votchitseva 2006b]
- x * 40000, SDS-PAGE; Mus musculus, Flavobacterium sp., Homo sapiens [Huang 1994, Schofield 2010, Bajaj 2014]
- x * 40000, premature enzyme with signal peptide, SDS-PAGE, x * 37000, mature enzyme, SDS-PAGE; Flavobacterium sp. MTCC 2495 [Falahati-Pour 2016]
- x * 40000-45000, paraoxonase 1 is separated as three bands with an approximate molecular weight of 40000-45000 Da, SDS-PAGE; Homo sapiens, Oryctolagus cuniculus [Valiyaveettil 2010]
- x * 40000-45000, rabbit serum purified paraoxonase 1 shows three bands in about 40000-45000 Da molecular weight regions, SDS-PAGE; Oryctolagus cuniculus [Valiyaveettil 2011b]
- x * 41000, glycosylated PON1, SDS-PAGE or mass spectrometry, x * 42000, glycosylated PON1, SDS-PAGE or mass spectrometry, x * 44000, glycosylated PON1, SDS-PAGE or mass spectrometry; Homo sapiens [Otto 2010]
- x * 42000-45000, purified recombinant human paraoxoanase 1 shows three bands at about 42000-45000 Da range, SDS-PAGE; Homo sapiens [Valiyaveettil 2011b]
- x * 43000, PON1, SDS-PAGE; Bos taurus [Miyamoto 2005]
- x * 43000, SDS-PAGE; Homo sapiens, Rattus norvegicus, Bos taurus [Gan 1991, Smolen 1991, Rodrigo 2003, Sinan 2006a, Sinan 2006b, Alici 2008, Gencer 2009, Erzengin 2014]
- x * 44000, SDS-PAGE; Homo sapiens [Ng 2001, Brushia 2001]
- x * 45000, SDS-PAGE; Rattus norvegicus, Homo sapiens [Rodrigo 1997, Rodrigo 1999, Kanamori-Kataoka 2009, Yildiz 2008, Nguyen 2009, Samra 2010, Bayrak 2011, Tripathy 2017, Cebi 2015]
- x * 45000, about, SDS-PAGE; Homo sapiens [Tripathy 2017]
- x * 66000, SDS-PAGE; Scyliorhinus canicula, Bos taurus [Sayin 2012, Dedeoglu 2014]
- x * 82000, SDS-PAGE; Brevundimonas diminuta [Roodveldt 2005]
- dimer; Saccharolobus solfataricus [Merone 2010]
- dimer (2 * 39000, recombinant enzyme); Homo sapiens [Draganov 2005]
- dimer (2 * 40000, recombinant enzyme, SDS-PAGE); Homo sapiens [Draganov 2005]
- dimer (at 25°C, dynamic light scattering); Sulfolobus islandicus [Hiblot 2012a]
- dimer (enzyme mPHP is a dimer with a typical distorted (beta/alpha)8 barrel structure like other structures of PLL family and PTE family); Mycobacterium tuberculosis [Zhang 2019]
- dimer (homodimer, crystallization data); Brevundimonas diminuta [Benning 2000]
- dimer (two fundamental differences between SsoPox and the mesophilic counterparts are: (a) a larger number of surface salt bridges, also involved in complex networks; (b) a tighter quaternary structure due to an optimization of the interactions at the interface between the two monomers); Saccharolobus solfataricus [Del Vecchio 2009]
- homodimer; Homo sapiens, Vulcanisaeta moutnovskia, Sphingobium fuliginis [Tsai 2010, Hiblot 2015, Gudla 2019]
- homodimer (2 * 36000, SDS-PAGE); Flavobacterium sp., Vulcanisaeta moutnovskia [Lu 2010, Kallnik 2014]
- homodimer (each monomer includes eight strands of parallel beta-pleated sheets in a beta-barrel structure. Secondary structure analysis of wild-type and mutant enzymes, overview); Brevundimonas diminuta [Farnoosh 2016]
- homodimer (x-ray crystallography); Brevundimonas diminuta [Reeves 2008]
- monomer (1 * 35000, recombinant His-tagged mature enzyme, SDS-PAGE); Plesiomonas sp. [Fu 2004]
- monomer (1 * 35175, MALDI-TOF mass spectrometry); Saccharolobus solfataricus [Park 2008]
- monomer (1 * 39000, SDS-PAGE); Brevundimonas diminuta [Parthasarathy 2016]
- monomer (1 * 45000, SDS-PAGE); Pimelobacter simplex [Mulbry 2000]
- monomer (1 * 60000, SDS-PAGE); Purpureocillium lilacinum [Liu 2004]
- monomer (Zn- and Co-PTE, gel filtration); Brevundimonas diminuta [Carletti 2009]
- monomer (three-dimensional structure analysis); Brevundimonas diminuta [Grimsley 2005]
- monomer or dimer (x * 34000, SDS-PAGE, x * 35565, sequence calculation, the enzyme is in a monomer-dimer equilibrium); Saccharolobus solfataricus [Merone 2005]

Enzyme: EC 3.1.8.1: aryldialkylphosphatase.

References:
[Gan 1991] Gan, K.N.; Smolen, A.; Eckerson, H.W.; La Du, B.N. Purification of human serum paraoxonase/arylesterase. Evidence for one esterase catalyzing both activities (1991), Drug Metab. Dispos., 19, 100-106.
[Smolen 1991] Smolen, A.; Eckerson, H.W.; Gan, K.N.; Hailat, N.; La Du, B.N. Characteristics of the genetically determined allozymic forms of human serum paraoxonase/arylesterase (1991), Drug Metab. Dispos., 19, 107-112.
[Huang 1994] Huang, Y.S.; Woods, L.; Sultatos, L.G. Solubilization and purification of A-esterase from mouse hepatic microsomes (1994), Biochem. Pharmacol., 48, 1273-1280.
[Rodrigo 1997] Rodrigo, L.; Gil, F.; Hernandez, A.F.; Marina, A.; Vazquez, J.; Pla, A. Purification and characterization of paraoxon hydrolase from rat liver (1997), Biochem. J., 321, 595-601.
[Josse 2002] Josse, D.; Ebel, C.; Stroebel, D.; Fontaine, A.; Borges, F.; Echalier, A.; Baud, D.; Renault, F.; le Maire, M.; Chabrieres, E.; Masson, P. Oligomeric states of the detergent-solubilized human serum paraoxonase (PON1) (2002), J. Biol. Chem., 277, 33386-33397.
[Rodrigo 1999] Rodrigo, L.; Gil, F.; Hernandez, A.F.; Pla, A. Identification of two rat liver proteins with paraoxonase activity: biochemical evidence for the identity of paraoxonase and arylesterase (1999), Chem. Biol. Interact., 119-120, 263-275.
[Deakin 2002] Deakin, S.; Leviev, I.; Gomaraschi, M.; Calabresi, L.; Franceschini, G.; James, R.W. Enzymatically active paraoxonase-1 is located at the external membrane of producing cells and released by a high affinity, saturable, desorption mechanism (2002), J. Biol. Chem., 277, 4301-4308.
[Benning 2000] Benning, M.M.; Hong, S.B.; Raushel, F.M.; Holden, H.M. The binding of substrate analogs to phosphotriesterase (2000), J. Biol. Chem., 275, 30556-30560.
[Ng 2001] Ng, C.J.; Wadleigh, D.J.; Gangopadhyay, A.; Hama, S.; Grijalva, V.R.; Navab, M.; Fogelman, A.M.; Reddy, S.T. Paraoxonase-2 is a ubiquitously expressed protein with antioxidant properties and is capable of preventing cell-mediated oxidative modification of low density lipoprotein (2001), J. Biol. Chem., 276, 44444-44449.
[Costa 2003] Costa, L.G.; Cole, T.B.; Furlong, C.E. Polymorphisms of paraoxonase (PON1) and their significance in clinical toxicology of organophosphates (2003), J. Toxicol. Clin. Toxicol., 41, 37-45.
[Mulbry 2000] Mulbry, W. Characterization of a novel organophosphorus hydrolase from Nocardiodes simplex NRRL B-24074 (2000), Microbiol. Res., 154, 285-288.
[Rodrigo 2003] Rodrigo, L.; Gil, F.; Hernandez, A.F.; Lopez, O.; Pla, A. Identification of paraoxonase 3 in rat liver microsomes: purification and biochemical properties (2003), Biochem. J., 376, 261-268.
[Brushia 2001] Brushia, R.J.; Forte, T.M.; Oda, M.N.; La Du, B.N.; Bielicki, J.K. Baculovirus-mediated expression and purification of human serum paraoxonase 1A (2001), J. Lipid Res., 42, 951-958.
[Grimsley 2005] Grimsley, J.K.; Calamini, B.; Wild, J.R.; Mesecar, A.D. Structural and mutational studies of organophosphorus hydrolase reveal a cryptic and functional allosteric-binding site (2005), Arch. Biochem. Biophys., 442, 169-179.
[Aubert 2004] Aubert, S.D.; Li, Y.; Raushel, F.M. Mechanism for the hydrolysis of organophosphates by the bacterial phosphotriesterase (2004), Biochemistry, 43, 5707-5715.
[Sinan 2006a] Sinan, S.; Kockar, F.; Gencer, N.; Yildirim, H.; Arslan, O. Amphenicol and macrolide derived antibiotics inhibit paraoxonase enzyme activity in human serum and human hepatoma cells (HepG2) in vitro (2006), Biochemistry (Moscow), 71, 46-50.
[Yeung 2004] Yeung, D.T.; Josse, D.; Nicholson, J.D.; Khanal, A.; McAndrew, C.W.; Bahnson, B.J.; Lenz, D.E.; Cerasoli, D.M. Structure/function analyses of human serum paraoxonase (HuPON1) mutants designed from a DFPase-like homology model (2004), Biochim. Biophys. Acta, 1702, 67-77.
[Bergmeier 2004] Bergmeier, C.; Siekmeier, R.; Gross, W. Distribution spectrum of paraoxonase activity in HDL fractions (2004), Clin. Chem., 50, 2309-2315.
[Liu 2004] Liu, Y.H.; Liu, Y.; Chen, Z.S.; Lian, J.; Huang, X.; Chung, Y.C. Purification and characterization of a novel organophosphorus pesticide hydrolase from Penicillium lilacinum BP303 (2004), Enzyme Microb. Technol., 34, 297-303.
[James 2004] James, R.W.; Deakin, S.P. The importance of high-density lipoproteins for paraoxonase-1 secretion, stability, and activity (2004), Free Radic. Biol. Med., 37, 1986-1994.
[Draganov 2005] Draganov, D.I.; Teiber, J.F.; Speelman, A.; Osawa, Y.; Sunahara, R.; La Du, B.N. Human paraoxonases (PON1, PON2, and PON3) are lactonases with overlapping and distinct substrate specificities (2005), J. Lipid Res., 46, 1239-1247.
[Miyamoto 2005] Miyamoto, T.; Takahashi, Y.; Oohashi, T.; Sato, K.; Oikawa, S. Bovine paraoxonase 1 activities in serum and distribution in lipoproteins (2005), J. Vet. Med. Sci., 67, 243-248.
[Harel 2004] Harel, M.; Aharoni, A.; Gaidukov, L.; Brumshtein, B.; Khersonsky, O.; Meged, R.; Dvir, H.; Ravelli, R.B.G.; McCarthy, A.; Toker, L.; Silman, I.; Sussman, J.L.; Tawfik, D.S. Structure and evolution of the serum paraoxonase family of detoxifying and anti-atherosclerotic enzymes (2004), Nat. Struct. Mol. Biol., 11, 412-419.
[Roodveldt 2005] Roodveldt, C.; Tawfik, D.S. Directed evolution of phosphotriesterase from Pseudomonas diminuta for heterologous expression in Escherichia coli results in stabilization of the metal-free state (2005), Protein Eng. Des. Sel., 18, 51-58.
[Fu 2004] Fu, G.; Cui, Z.; Huang, T.; Li, S. Expression, purification, and characterization of a novel methyl parathion hydrolase (2004), Protein Expr. Purif., 36, 170-176.
[Sinan 2006b] Sinan, S.; Kockar, F.; Arslan, O. Novel purification strategy for human PON1 and inhibition of the activity by cephalosporin and aminoglikozide derived antibiotics (2006), Biochimie, 88, 565-574.
[Merone 2005] Merone, L.; Mandrich, L.; Rossi, M.; Manco, G. A thermostable phosphotriesterase from the archaeon Sulfolobus solfataricus: cloning, overexpression and properties (2005), Extremophiles, 9, 297-305.
[Yeung 2007] Yeung, D.T.; Smith, J.R.; Sweeney, R.E.; Lenz, D.E.; Cerasoli, D.M. Direct detection of stereospecific soman hydrolysis by wild-type human serum paraoxonase (2007), FEBS J., 274, 1183-1191.
[Chu 2006] Chu, X.Y.; Wu, N.F.; Deng, M.J.; Tian, J.; Yao, B.; Fan, Y.L. Expression of organophosphorus hydrolase OPHC2 in Pichia pastoris: purification and characterization (2006), Protein Expr. Purif., 49, 9-14.
[Votchitseva 2006b] Votchitseva, Y.A.; Efremenko, E.N.; Varfolomeyev, S.D. Insertion of an unnatural amino acid into the protein structure: preparation and properties of 3-fluorotyrosine-containing organophosphate hydrolase (2006), Russ. Chem. Bull., 55, 369-374.
[Huang 2006] Huang, L.F.; Su, B.; Jao, S.C.; Liu, K.T.; Li, W.S. Aminopeptidase P mediated detoxification of organophosphonate analogues of sarin: mechanistic and stereochemical study at the phosphorus atom of the substrate (2006), Chembiochem, 7, 506-514.
[Kanamori-Kataoka 2009] Kanamori-Kataoka, M.; Seto, Y. Paraoxonase activity against nerve gases measured by capillary electrophoresis and characterization of human serum paraoxonase (PON1) polymorphism in the coding region (Q192R) (2009), Anal. Biochem., 385, 94-100.
[Alici 2008] Alici, H.A.; Ekinci, D.; Beydemir, S. Intravenous anesthetics inhibit human paraoxonase-1 (PON1) activity in vitro and in vivo (2008), Clin. Biochem., 41, 1384-1390.
[Yildiz 2008] Yildiz, A.; Gur, M.; Demirbag, R.; Yilmaz, R.; Akyol, S.; Aslan, M.; Erel, O. Paraoxonase and arylesterase activities in untreated dipper and non-dipper hypertensive patients (2008), Clin. Biochem., 41, 779-784.
[Park 2008] Park, Y.J.; Yoon, S.J.; Lee, H.B. A novel thermostable arylesterase from the archaeon Sulfolobus solfataricus P1: purification, characterization, and expression (2008), J. Bacteriol., 190, 8086-8095.
[Elias 2008] Elias, M.; Dupuy, J.; Merone, L.; Mandrich, L.; Porzio, E.; Moniot, S.; Rochu, D.; Lecomte, C.; Rossi, M.; Masson, P.; Manco, G.; Chabriere, E. Structural basis for natural lactonase and promiscuous phosphotriesterase activities (2008), J. Mol. Biol., 379, 1017-1028.
[Reeves 2008] Reeves, T.E.; Wales, M.E.; Grimsley, J.K.; Li, P.; Cerasoli, D.M.; Wild, J.R. Balancing the stability and the catalytic specificities of OP hydrolases with enhanced V-agent activities (2008), Protein Eng. Des. Sel., 21, 405-412.
[Hu 2009] Hu, X.; Jiang, X.; Lenz, D.E.; Cerasoli, D.M.; Wallqvist, A. In silico analyses of substrate interactions with human serum paraoxonase 1 (2009), Proteins, 75, 486-498.
[Hsu 2008] Hsu, Y.T.; Su, C.Y.; Du, H.C.; Jao, S.C.; Li, W.S. Evaluation of organophosphorus chemicals-degrading enzymes: a comparison of Escherichia coli and human cytosolic aminopeptidase P (2008), Chem. Biodivers., 5, 1401-1411.
[Nguyen 2009] Nguyen, S.D.; Hung, N.D.; Cheon-Ho, P.; Ree, K.M.; Dai-Eun, S. Oxidative inactivation of lactonase activity of purified human paraoxonase 1 (PON1) (2009), Biochim. Biophys. Acta, 1790, 155-160.
[Samra 2010] Samra, Z.Q.; Shabir, S.; Rehmat, Z.; Zaman, M.; Nazir, A.; Dar, N.; Athar, M.A. Synthesis of cholesterol-conjugated magnetic nanoparticles for purification of human paraoxonase 1 (2010), Appl. Biochem. Biotechnol., 162, 671-686.
[Hawwa 2009] Hawwa, R.; Aikens, J.; Turner, R.J.; Santarsiero, B.D.; Mesecar, A.D. Structural basis for thermostability revealed through the identification and characterization of a highly thermostable phosphotriesterase-like lactonase from Geobacillus stearothermophilus (2009), Arch. Biochem. Biophys., 488, 109-120.
[Otto 2010] Otto, T.C.; Kasten, S.A.; Kovaleva, E.; Liu, Z.; Buchman, G.; Tolosa, M.; Davis, D.; Smith, J.R.; Balcerzak, R.; Lenz, D.E.; Cerasoli, D.M. Purification and characterization of functional human paraoxonase-1 expressed in Trichoplusia ni larvae (2010), Chem. Biol. Interact., 187, 388-392.
[Gencer 2009] Gencer, N.; Arslan, O. Purification human PON1Q192 and PON1R192 isoenzymes by hydrophobic interaction chromatography and investigation of the inhibition by metals (2009), J. Chromatogr. B, 877, 134-140.
[Carletti 2009] Carletti, E.; Jacquamet, L.; Loiodice, M.; Rochu, D.; Masson, P.; Nachon, F. Update on biochemical properties of recombinant Pseudomonas diminuta phosphotriesterase (2009), J. Enzyme Inhib. Med. Chem., 24, 1045-1055.
[Valiyaveettil 2010] Valiyaveettil, M.; Alamneh, Y.; Biggemann, L.; Soojhawon, I.; Doctor, B.P.; Nambiar, M.P. Efficient hydrolysis of the chemical warfare nerve agent tabun by recombinant and purified human and rabbit serum paraoxonase 1 (2010), Biochem. Biophys. Res. Commun., 403, 97-102.
[Tsai 2010] Tsai, P.C.; Bigley, A.; Li, Y.; Ghanem, E.; Cadieux, C.L.; Kasten, S.A.; Reeves, T.E.; Cerasoli, D.M.; Raushel, F.M. Stereoselective hydrolysis of organophosphate nerve agents by the bacterial phosphotriesterase (2010), Biochemistry, 49, 7978-7987.
[Schofield 2010] Schofield, D.A.; Dinovo, A.A. Generation of a mutagenized organophosphorus hydrolase for the biodegradation of the organophosphate pesticides malathion and demeton-S (2010), J. Appl. Microbiol., 109, 548-557.
[Bayrak 2011] Bayrak, A.; Bayrak, T.; Demirpence, E.; Kilinc, K. Differential hydrolysis of homocysteine thiolactone by purified human serum (192)Q and (192)R PON1 isoenzymes (2011), J. Chromatogr. B, 879, 49-55.
[Sayin 2012] Sayin, D.; Cakir, D.T.; Gencer, N.; Arslan, O. Effects of some metals on paraoxonase activity from shark Scyliorhinus canicula (2012), J. Enzyme Inhib. Med. Chem., 27, 595-598.
[Lu 2010] Lu, H.; Wheeldon, I.; Banta, S. Catalytic biomaterials: Engineering organophosphate hydrolase to form self-assembling enzymatic hydrogels (2010), Protein Eng. Des. Sel., 23, 559-566.
[Valiyaveettil 2011b] Valiyaveettil, M.; Alamneh, Y.; Biggemann, L.; Soojhawon, I.; Farag, H.A.; Agrawal, P.; Doctor, B.P.; Nambiar, M.P. In vitro efficacy of paraoxonase 1 from multiple sources against various organophosphates (2011), Toxicol. In Vitro, 25, 905-913.
[Del Vecchio 2009] Del Vecchio, P.; Elias, M.; Merone, L.; Graziano, G.; Dupuy, J.; Mandrich, L.; Carullo, P.; Fournier, B.; Rochu, D.; Rossi, M.; Masson, P.; Chabriere, E.; Manco, G. Structural determinants of the high thermal stability of SsoPox from the hyperthermophilic archaeon Sulfolobus solfataricus (2009), Extremophiles, 13, 461-470.
[Ng 2010] Ng, F.S.; Wright, D.M.; Seah, S.Y. Characterization of a phosphotriesterase-like lactonase from Sulfolobus solfataricus and its immobilization for disruption of quorum sensing (2010), Appl. Environ. Microbiol., 77, 1181-1186.
[Porzio 2007] Porzio, E.; Merone, L.; Mandrich, L.; Rossi, M.; Manco, G. A new phosphotriesterase from Sulfolobus acidocaldarius and its comparison with the homologue from Sulfolobus solfataricus (2007), Biochimie, 89, 625-636.
[Merone 2010] Merone, L.; Mandrich, L.; Porzio, E.; Rossi, M.; Müller, S.; Reiter, G.; Worek, F.; Manco, G. Improving the promiscuous nerve agent hydrolase activity of a thermostable archaeal lactonase (2010), Bioresour. Technol., 101, 9204-9212.
[Hiblot 2012a] Hiblot, J.; Gotthard, G.; Chabriere, E.; Elias, M. Structural and enzymatic characterization of the lactonase SisLac from Sulfolobus islandicus (2012), PLoS One, 7, e47028.
[Erzengin 2014] Erzengin, M.; Demir, D.; Arslan, M.; Sinan, S. Purification and characterization of paraoxonase 1 (PON1) from Swiss Black, Holstein, and Montofon bovines (2014), Appl. Biochem. Biotechnol., 173, 1597-1606.
[Jeong 2014] Jeong, Y.S.; Choi, J.M.; Kyeong, H.H.; Choi, J.Y.; Kim, E.J.; Kim, H.S. Rational design of organophosphorus hydrolase with high catalytic efficiency for detoxifying a V-type nerve agent (2014), Biochem. Biophys. Res. Commun., 449, 263-267.
[Bajaj 2014] Bajaj, P.; Aggarwal, G.; Tripathy, R.K.; Pande, A.H. Interplay between amino acid residues at positions 192 and 115 in modulating hydrolytic activities of human paraoxonase 1 (2014), Biochimie, 105, 202-210.
[Dedeoglu 2014] Dedeoglu, N.; Arslan, M.; Erzengin, M. Purification of Holstein bull semen paraoxonase 1 (PON1) by hydrophobic interaction chromatography and investigation of its inhibition kinetics by heavy metals (2014), Biol. Trace Elem. Res., 158, 29-35.
[Kallnik 2014] Kallnik, V.; Bunescu, A.; Sayer, C.; Bräsen, C.; Wohlgemuth, R.; Littlechild, J.; Siebers, B. Characterization of a phosphotriesterase-like lactonase from the hyperthermoacidophilic crenarchaeon Vulcanisaeta moutnovskia (2014), J. Biotechnol., 190, 11-17.
[Hiblot 2015] Hiblot, J.; Bzdrenga, J.; Champion, C.; Chabriere, E.; Elias, M. Crystal structure of VmoLac, a tentative quorum quenching lactonase from the extremophilic crenarchaeon Vulcanisaeta moutnovskia (2015), Sci. Rep., 5, 8372.
[Restaino 2017] Restaino, O.F.; Borzacchiello, M.G.; Scognamiglio, I.; Porzio, E.; Manco, G., Fedele, L., Donatiello, C., De Rosa, M.; Schiraldi, C. Boosted large-scale production and purification of a thermostable archaeal phosphotriesterase-like lactonase for organophosphate decontamination (2017), J. Ind. Microbiol. Biotechnol., 44, 363-375.
[Abulimite 2015] Abulimite, Z.; Mu, X.; Xiao, S.; Liu, M.; Li, Q.; Chen, G. New chemiluminescent substrates of paraoxonase 1 with improved specificity synthesis and properties (2015), Appl. Biochem. Biotechnol., 176, 301-316 .
[Tripathy 2017] Tripathy, R.K.; Aggarwal, G.; Bajaj, P.; Kathuria, D.; Bharatam, P.V.; Pande, A.H. Towards understanding the catalytic mechanism of human paraoxonase 1 experimental and in silico mutagenesis studies (2017), Appl. Biochem. Biotechnol., 182, 1642-1662 .
[Haque 2018] Haque, M.; Hong, S.; Hwang, C.; Kim, S.; Cho, K. Cloning of an organophosphorus hydrolase (opdD) gene of Lactobacillus sakei WCP904 isolated from chlorpyrifos-impregnated kimchi and hydrolysis activities of its gene product for organophosphorus pesticides (2018), Appl. Biol. Chem., 61, 643-651 .
[Zhang 2019] Zhang, L.; Wang, H.; Liu, X.; Zhou, W.; Rao, Z. The crystal structure of the phosphotriesterase from M. tuberculosis, another member of phosphotriesterase-like lactonase family (2019), Biochem. Biophys. Res. Commun., 510, 224-229 .
[Bigley 2015] Bigley, A.N.; Mabanglo, M.F.; Harvey, S.P.; Raushel, F.M. Variants of phosphotriesterase for the enhanced detoxification of the chemical warfare agent VR (2015), Biochemistry, 54, 5502-5512 .
[Zuo 2015] Zuo, Z.; Gong, T.; Che, Y.; Liu, R.; Xu, P.; Jiang, H.; Qiao, C.; Song, C.; Yang, C. Engineering Pseudomonas putida KT2440 for simultaneous degradation of organophosphates and pyrethroids and its application in bioremediation of soil (2015), Biodegradation, 26, 223-233 .
[Falahati-Pour 2016] Falahati-Pour, S.K.; Lotfi, A.S.; Ahmadian, G.; Baghizadeh, A.; Behroozi, R.; Haghighi, F. High-level extracellular secretion of organophosphorous hydrolase of Flavobacterium sp. in Escherichia coli BL21(DE3)pLysS (2016), Biotechnol. Appl. Biochem., 63, 870-876 .
[Del Giudice 2016] Del Giudice, I.; Coppolecchia, R.; Merone, L.; Porzio, E.; Carusone, T.M.; Mandrich, L.; Worek, F.; Manco, G. An efficient thermostable organophosphate hydrolase and its application in pesticide decontamination (2016), Biotechnol. Bioeng., 113, 724-734 .
[Le 2015] Le, Q.A.; Chang, R.; Kim, Y.H. Rational design of paraoxonase 1 (PON1) for the efficient hydrolysis of organophosphates (2015), Chem. Commun. (Camb.), 51, 14536-14539 .
[Cebi 2015] Cebi, A.; Akgun, E.; Esen, R.; Demir, H.; Cifci, A. The activities of serum paraoxonase and arylesterase and lipid profile in acute myeloid leukemia preliminary results (2015), Eur. Rev. Med. Pharmacol. Sci., 19, 4590-4594 .
[Gudla 2019] Gudla, R.; Konduru, G.V.; Adimurty, N.H.; Siddavattam, D. Organophosphate hydrolase interacts with Ton components and is targeted to the membrane only in the presence of the ExbB/ExbD complex (2019), FEBS Lett., 593, 581-593 .
[Blaha-Nelson 2017] Blaha-Nelson, D.; Krueger, D.M.; Szeler, K.; Ben-David, M.; Kamerlin, S.C. Active site hydrophobicity and the convergent evolution of paraoxonase activity in structurally divergent enzymes the case of serum paraoxonase 1 (2017), J. Am. Chem. Soc., 139, 1155-1167 .
[Parthasarathy 2016] Parthasarathy, S.; Parapatla, H.; Nandavaram, A.; Palmer, T.; Siddavattam, D. Organophosphate hydrolase is a lipoprotein and interacts with Pi-specific transport system to facilitate growth of Brevundimonas diminuta using OP insecticide as source of Phosphate (2016), J. Biol. Chem., 291, 7774-7785 .
[Farnoosh 2016] Farnoosh, G.; Khajeh, K.; Latifi, A.M.; Aghamollaei, H. Engineering and introduction of de novo disulphide bridges in organophosphorus hydrolase enzyme for thermostability improvement (2016), J. Biosci., 41, 577-588 .
[Remy 2016] Remy, B.; Plener, L.; Poirier, L.; Elias, M.; Daude, D.; Chabriere, E. Harnessing hyperthermostable lactonase from Sulfolobus solfataricus for biotechnological applications (2016), Sci. Rep., 6, 37780 .
[Jacquet 2017] Jacquet, P.; Hiblot, J.; Daude, D.; Bergonzi, C.; Gotthard, G.; Armstrong, N.; Chabriere, E.; Elias, M. Rational engineering of a native hyperthermostable lactonase into a broad spectrum phosphotriesterase (2017), Sci. Rep., 7, 16745 .